Pathway figure: Behavioral training and testing were followed by slice recording
Paper: Relative contributions of CA3 and medial entorhinal cortex to memory in rats. Kally C. O'Reilly, et al. Front Behav Neurosci. 2014;8:292. PMC4148030, F1

Caption: Behavioral training and testing were followed by slice recording. (A) Experimental design. We TC animals in two different tasks on the plus maze: a spatial navigation task (left) and a cue-response task (right). In both cases, the rats walked from one of a pair of opposite start arms to the goal arm that was baited on the particular trial. In the spatial memory task the animals had to remember the location of the food, while in the cue response task they had to remember a cue-motor response association. Thus, the rat had to choose and consistently use the appropriate strategy. Neither task involved spatial or body turn alternation (see Supplementary Figure ), but required either spatial navigation, or a cue-response strategy. (B) Stimulation and recording in hippocampal slices. The segregation of inputs to CA1 field permits evaluation of CA3 and MEC lesions on the neurophysiology of the local CA1 circuit. Separate sets of recordings were performed for the proximal (close to CA3) and distal (close to subiculum) areas of the CA1. The inset details the placement of stimulation/recording electrodes in stratum radiatum (SR), stratum lacunosum-moleculare (SLM), and stratum pyramidale (SP), where the somas of CA1 neurons are located. Synaptic transmission in the CA3-CA1 pathway was assessed by stimulating and recording fEPSPs in the stratum radiatum (red and orange). Synaptic transmission in the EC-CA1 pathway was assessed by stimulating and recording fEPSPs in the stratum lacunosum-moleculare (navy and blue). CA1 neural firing in response to stimulation of the CA3 input was assessed by stimulating in the stratum radiatum and recording in the stratum pyramidale. Evaluation of CA3-CA1 and EC-CA1 synaptic transmission was performed in four groups: Ctr, TC, CA3 lesion, and MEC lesion. Ctr group received minimal behavioral training, while the TC and lesion groups had extensive behavioral experience (for details, see Methods). DG, dentate gyrus; CA3-CA1, cornu ammonis 3-cornu ammonis 1. (C) Electrophysiological recording experiments. CA3 and MEC lesion effects (left panel) were assessed by evaluating synaptic transmission in the SR (top row) and SLM (bottom row), respectively. Heterosynaptic lesion effects (right panel) were assessed by measuring synaptic transmission in the SLM in animals with CA3 lesions (top row), and synaptic transmission in the SR together with neural population firing in SP in animals with MEC lesions (bottom row). Behavioral training effects (bottom) were evaluated by comparing synaptic transmission SR (left) and SLM (right) in TC and Ctr groups. Lighter color indicates the damaged pathway in lesioned groups.
